glra1 (ZFIN:ZDB-GENE-991117-1)
Organism: Danio rerio
Type: Gene Ontology causal activity model

Annotated activities:
- glra1 has extracellularly glycine-gated chloride channel activity [direct assay: PMID 11274795]
- glra1 has extracellularly glycine-gated ion channel activity [direct assay: PMID 30323738]
- glra1 has glycine binding [direct assay: PMID 26344198]
- glra1 acts causally upstream of or within regulation of neuron differentiation [mutant phenotype: PMID 16763051]
- glra1 acts causally upstream of or within central nervous system development [mutant phenotype: PMID 16763051]
- glra1 acts causally upstream of or within monoatomic ion transport [direct assay: PMID 10188956]
- glra1 acts causally upstream of or within response to amino acid [direct assay: PMID 10188956]
Other statements:
- glra1 (located in membrane) [direct assay: PMID 26344198]